Automatic matches of the figure's words to Homo sapiens gene names (unchecked): POR, DES, CAT, BAS
Automatic matches of the figure's words to Mus musculus gene names (unchecked): Por, Ng, am, te, tu, Des, ba, Cat, da, Bas

Caption: Kyoto Encyclopedia of Genes and Genomes (KEGG) pathway diagrams of ubiquitin-mediated proteolysis (A), spliceosome (B), and Notch signaling pathway (C). Genes targeted by at least one validated miRNA are indicated in orange color.
Paper: Integrated bioinformatics analysis of validated and circulating miRNAs in ovarian cancer. Berkcan Dogan, et al. Genomics Inform. 2022 Jun;20(2):e20. PMC9299562, F3
Pathway figure: Integrated bioinformatics analysis of validated and circulating miRNAs in ovarian cancer
